AMP biosynthesis via de novo pathway in Nitrobacter hamburgensis (strain DSM 10229 / NCIMB 13809 / X14)

Class: Purine metabolism

Sub-pathway: AMP from IMP
Step 1 of 2: Adenylosuccinate synthetase, gene purA (Nham_1123), UniProt Q1QP77, EC 6.3.4.4
  IMP + L-aspartate + GTP = N(6)-(1,2-dicarboxyethyl)-AMP + GDP + phosphate + 2 H(+) [RHEA:15753]
  Cofactors: Mg(2+)
  Location: Cytoplasm
  Evidence for the pathway: by sequence model
